unm_tr206d (ZFIN:ZDB-GENE-070117-468)
Organism: Danio rerio
Type: Gene Ontology causal activity model

Annotated activities:
- ZDB-GENE-070117-468 acts causally upstream of or within regulation of heart contraction [mutant phenotype: PMID 9007249]